Signalling family: GRN signalling
Organism: Mus musculus
Source: CellChatDB v2

Ligand -> receptor pairs (+ joins subunits):
- Grn -> Sort1 (secreted signaling; PMID 29555433)

Ligand-side genes: Grn (Progranulin)
Receptor genes: Sort1 (Sortilin)